Pathway: L-isoleucine biosynthesis
Organism: Listeria monocytogenes serotype 4a (strain HCC23)

Class: Amino-acid biosynthesis

Sub-pathway: L-isoleucine from 2-oxobutanoate
Step 2 of 4: Ketol-acid reductoisomerase (NADP(+)), gene ilvC (LMHCC_0574), UniProt B8DBU5, EC 1.1.1.86
  (2R)-2,3-dihydroxy-3-methylbutanoate + NADP(+) = (2S)-2-acetolactate + NADPH + H(+) [RHEA:22068]
  (2R,3R)-2,3-dihydroxy-3-methylpentanoate + NADP(+) = (S)-2-ethyl-2-hydroxy-3-oxobutanoate + NADPH + H(+) [RHEA:13493]
  Cofactors: Mg(2+)
  Function: Involved in the biosynthesis of branched-chain amino acids (BCAA). Catalyzes an alkyl-migration followed by a ketol-acid reduction of (S)-2-acetolactate (S2AL) to yield (R)-2,3-dihydroxy-isovalerate. In the isomerase reaction, S2AL is rearranged via a Mg-dependent methyl migration to produce 3-hydroxy-3-methyl-2-ketobutyrate (HMKB). In the reductase reaction, this 2-ketoacid undergoes a metal-dependent reduction by NADPH to yield (R)-2,3-dihydroxy-isovalerate.
  Evidence for the pathway: by sequence model
Step 3 of 4: Dihydroxy-acid dehydratase, gene ilvD (LMHCC_0577), UniProt B8DBU8, EC 4.2.1.9
  (2R)-2,3-dihydroxy-3-methylbutanoate => 3-methyl-2-oxobutanoate + H2O [RHEA:24809]
  (2R,3R)-2,3-dihydroxy-3-methylpentanoate => (S)-3-methyl-2-oxopentanoate + H2O [RHEA:27694]
  Cofactors: [2Fe-2S] cluster, Mg(2+)
  Evidence for the pathway: by sequence model
